Riboflavin, FMN and FAD metabolism (SEED subsystem)

Functional roles, each with the reactions it catalyses.

GTP cyclohydrolase II (EC 3.5.4.25)
  rxn00300: 3 H2O + GTP => PPi + Formate + 2 H+ + 2,5-Diamino-6-(5'-phosphoribosylamino)-4-pyrimidineone
  rxn05040: D-Ribulose5-phosphate => Formate + H+ + 3-4-dihydroxy-2-butanone4-phosphate
2,5-diamino-6-ribitylamino-pyrimidinone 5-phosphate deaminase, fungal (EC 3.5.4.-)
  rxn02475: H2O + H+ + 2,5-Diamino-6-(5'-phosphoribosylamino)-4-pyrimidineone => NH3 + 5-Amino-6--5-phosphoribosylaminouracil
5-amino-6-(5-phosphoribosylamino)uracil reductase (EC 1.1.1.193)
  rxn02474: NADP + 5-Amino-6--5-phosphoribitylaminouracil <=> NADPH + H+ + 5-Amino-6--5-phosphoribosylaminouracil
  rxn02475: H2O + H+ + 2,5-Diamino-6-(5'-phosphoribosylamino)-4-pyrimidineone => NH3 + 5-Amino-6--5-phosphoribosylaminouracil
Diaminohydroxyphosphoribosylaminopyrimidine deaminase (EC 3.5.4.26)
  rxn02475: H2O + H+ + 2,5-Diamino-6-(5'-phosphoribosylamino)-4-pyrimidineone => NH3 + 5-Amino-6--5-phosphoribosylaminouracil
Pyrimidine deaminase archaeal predicted (EC 3.5.4.26)
  rxn02475: H2O + H+ + 2,5-Diamino-6-(5'-phosphoribosylamino)-4-pyrimidineone => NH3 + 5-Amino-6--5-phosphoribosylaminouracil
3,4-dihydroxy-2-butanone 4-phosphate synthase (EC 4.1.99.12)
  rxn05040: D-Ribulose5-phosphate => Formate + H+ + 3-4-dihydroxy-2-butanone4-phosphate
6,7-dimethyl-8-ribityllumazine synthase (EC 2.5.1.78)
  rxn03080: 4--1-D-Ribitylamino-5-aminouracil + 3-4-dihydroxy-2-butanone4-phosphate => 2 H2O + Phosphate + 6-7-Dimethyl-8--1-D-ribityllumazine
Riboflavin synthase archaeal (EC 2.5.1.9)
  rxn00048: 2 6-7-Dimethyl-8--1-D-ribityllumazine => Riboflavin + 4--1-D-Ribitylamino-5-aminouracil
Riboflavin synthase eubacterial/eukaryotic (EC 2.5.1.9)
  rxn00048: 2 6-7-Dimethyl-8--1-D-ribityllumazine => Riboflavin + 4--1-D-Ribitylamino-5-aminouracil
FMN adenylyltransferase (EC 2.7.7.2)
  rxn00122: ATP + FMN + H+ <=> PPi + FAD
  rxn00392: ATP + Riboflavin <=> ADP + FMN + H+
Riboflavin kinase (EC 2.7.1.26)
  rxn00122: ATP + FMN + H+ <=> PPi + FAD
  rxn00392: ATP + Riboflavin <=> ADP + FMN + H+
Substrate-specific component RibU of riboflavin ECF transporter
  rxn05645: H+ [outside] + Riboflavin [outside] <=> H+ [inside] + Riboflavin [inside]

Class: Cofactors, Vitamins, Prosthetic Groups, Pigments > Riboflavin, FMN, FAD